G6pc: innate immunity interactions
Curated in InnateDB. Organism: Mus musculus.

- Ppara interacts with G6pc (physical association; Ppara dna, G6pc dna). chromatin immunoprecipitation assay, liver, PMID 25695641